1-(9Z,12Z-octadecadienoyl)-sn-glycero-3-phosphocholine (cpd23889) in ModelSEED biochemistry

formula C26H50NO7P, charge 0, mass 519.0; SMILES CCCCC/C=C\C/C=C\CCCCCCCC(=O)OC(CO)COP(=O)([O-])OCC[N+](C)(C)C; InChIKey LSUXCWJOIAWGOU-UTJQPWESSA-N

Synonyms: 1-lyso-2-18:2(9Z,12Z)-lysoPC; 2-18:2(9Z,12Z)-lysoPC; 2-18:2(9Z,12Z)-lysophosphatidylcholine; 2-linoleoyl-lysophosphatidylcholine

MetaCyc CPD-13454

Formed in:
- H2O [inside] + ATP [inside] + 1-(9Z,12Z-octadecadienoyl)-sn-glycero-3-phosphocholine [inside] => ADP [inside] + Phosphate [inside] + H+ [inside] + 1-(9Z,12Z-octadecadienoyl)-sn-glycero-3-phosphocholine [outside] (rxn18206, EC 3.6.3.1)
- H2O + 1-16:0-2-18:2-phosphatidylcholine => H+ + Palmitate + 1-(9Z,12Z-octadecadienoyl)-sn-glycero-3-phosphocholine (rxn20585, EC 3.1.1.32)
Consumed in:
- H2O + 1-(9Z,12Z-octadecadienoyl)-sn-glycero-3-phosphocholine => H+ + Glycerophosphocholine + Linoleate (rxn36755, EC 3.1.1.5)